IPO4
Organism: Homo sapiens

Complexes listed under this subunit:
IPO4 x4 [PDB; PDB:5xah]
HT_SC_Cluster141: TADA2B, IPO4 [Compleat]